Myc: innate immunity interactions
Curated in InnateDB. Organism: Mus musculus.

- CDR2 interacts with Myc (physical association). pull down, PMID 10465786
- Complex of 3 interactors (physical association; Myc dna). electrophoretic mobility supershift assay, mammary gland, PMID 16260626
- Egr1 interacts with Myc (transcriptional regulation). chromatin immunoprecipitation assay, fibroblast, embryo, PMID 21187408
- Ehmt1 interacts with Myc (physical association; Myc dna). chromatin immunoprecipitation assay, fibroblast, embryonic fibroblast cell line, PMID 21131967
- Max interacts with Myc (physical association). coimmunoprecipitation, epithelial cell, mammary epithelium, PMID 17471507; coimmunoprecipitation, PMID 15361884; two hybrid, PMID 9528857
- Myc interacts with Cdr2 (physical association). anti bait coimmunoprecipitation, cerebellar Purkinje cell, PMID 10465786; coimmunoprecipitation, hepatoma cell line, PMID 10465786; affinity chromatography technology, PMID 10465786
- Myc interacts with Cebpa (physical association; Myc dna). chromatin immunoprecipitation assay, bone marrow, PMID 20581311
- Myc interacts with Cebpb (physical association; Myc dna). chromatin immunoprecipitation assay, bone marrow, PMID 20581311
- Myc interacts with E2f1 (physical association). unspecified method, PMID 1549358; chromatin immunoprecipitation assay, epithelial cell, pancreatic islet cancer cell, PMID 20923823
- Myc interacts with Egr2 (physical association; Egr2 dna). chromatin immunoprecipitation assay, fibroblast, embryo, PMID 21187408
- Myc interacts with Eif4e (physical association; Eif4e dna). chromatin immunoprecipitation assay, fibroblast, embryo, PMID 21187408
- Myc interacts with Etv3 (physical association; Myc dna). chromatin immunoprecipitation assays, macrophage, PMID 19299558
- Myc interacts with Fos (physical association; Myc dna). chromatin immunoprecipitation assay, macrophage, ascites, PMID 20410304
- Myc interacts with Gata3 (physical association; Myc dna). chromatin immunoprecipitation assay, T cell, spleen, PMID 23708251
- Myc interacts with Irf9 (physical association; Irf9 dna). electrophoretic mobility supershift assay, fibroblast, connective tissue, PMID 9207073
- Myc interacts with Jun (physical association; Myc dna). chromatin immunoprecipitation assay, macrophage, ascites, PMID 20410304
- Myc interacts with Prdm1 (physical association; Myc dna). unspecified method, PMID 9110979; unspecified method, PMID 11101876; chromatin immunoprecipitation assay, T cell, spleen, PMID 24120360
- Myc interacts with Stat3 (physical association; Myc dna). electrophoretic mobility supershift assay, lymphocyte, bone marrow cell line, PMID 20581311; chromatin immunoprecipitation assay, lymphocyte, bone marrow cell line, PMID 20581311
- Myc interacts with Tert (physical association; Tert dna). chromatin immunoprecipitation assay, fibroblast, embryo, PMID 21187408
- Myc physically interacts with Cebpg (physical interaction). chromatin immunoprecipitation assays, epithelial cell, mammary epithelium, PMID 17471507
- Myc physically interacts with Prdm1 (physical interaction; Myc dna). electrophoretic mobility shift assay, plasmatocyte, plasmacytoma cell line, PMID 15494505
- Myc physically interacts with Zbtb17 (physical interaction). coimmunoprecipitation, epithelial cell, mammary epithelium, PMID 17471507
- Rela interacts with Myc (physical association; Myc dna). chromatin immunoprecipitation assay, fibroblast, embryonic fibroblast cell line, PMID 21131967
- Stat1 interacts with Myc (physical association; Myc dna). chromatin immunoprecipitation assay, fibroblast, embryonic fibroblast cell line, PMID 24413774